Cysteine and methionine metabolism in Natronomonas pharaonis
Subsystem of OptFlux repository model iOG654, a genome-scale metabolic model of Natronomonas pharaonis. It holds 17 reactions.
The model file names no subsystems; reactions are grouped by the subsystem or pathway that their identifiers have in BiGG, VMH, KEGG or MetaCyc, so a group may be only a fragment of its pathway.

1. O-Succinyl-L-homoserine succinate-lyase (adding cysteine) (R00999)
   O-Succinyl-L-homoserine + H2O → 2-Oxobutanoate + Succinate + NH3 + 2 H+  (intracellular)

2. 2.3.1.30 (R00586)
   L-Serine + Acetyl-CoA ⇌ O-Acetyl-L-serine + CoA  (intracellular)

3. O3-Acetyl-L-serine acetate-lyase (adding hydrogen sulfide) (R00897)
   O-Acetyl-L-serine + Hydrogen sulfide + H+ → L-Cysteine + Acetate  (intracellular)

4. 4.4.1.1; 4.4.1.8 (R00782)
   L-Cysteine + H2O → Hydrogen sulfide + Pyruvate + NH3 + 2 H+  (intracellular)

5. O-Succinyl-L-homoserine succinate-lyase (adding cysteine) (R01288)
   O-Succinyl-L-homoserine + Hydrogen sulfide → L-Homocysteine + Succinate  (intracellular)

6. S-Adenosyl-L-homocysteine hydrolase (R00192)
   S-Adenosyl-L-homocysteine + H2O ⇌ Adenosine + L-Homocysteine  (intracellular)

7. 5-Methyltetrahydropteroyltri-L-glutamate:L-homocysteine (R04405)
   5-Methyltetrahydropteroyltri-L-glutamate + L-Homocysteine → Tetrahydropteroyltri-L-glutamate + L-Methionine  (intracellular)

8. ATP:L-methione S-adenosyltransferase (R00177)
   ATP + L-Methionine + H2O → Orthophosphate + Pyrophosphate + S-Adenosyl-L-methionine + H+  (intracellular)

9. O-Acetyl-L-homoserine acetate-lyase (adding methanethiol) (R01287)
   O-Acetyl-L-homoserine + Hydrogen sulfide → L-Homocysteine + Acetate  (intracellular)

10. O-Succinyl-L-homoserine succinate-lyase (adding cysteine) (R03260)
   O-Succinyl-L-homoserine + L-Cysteine → L-Cystathionine + Succinate + H+  (intracellular)

11. L-Cystathionine L-homocysteine-lyase (deaminating) (R01286)
   L-Cystathionine + H2O → L-Homocysteine + NH3 + Pyruvate + H+  (intracellular)

12. O-Acetyl-L-homoserine succinate-lyase (adding cysteine) (R03217)
   O-Acetyl-L-homoserine + L-Cysteine → L-Cystathionine + Acetate + H+  (intracellular)

13. 2.5.1.47; 2.5.1.48 (R03132)
   O-Acetyl-L-serine + Thiosulfate → S-Sulfo-L-cysteine + Acetate + H+  (intracellular)

14. Acetyl-CoA:L-homoserine O-acetyltransferase (R01776)
   Acetyl-CoA + L-Homoserine → CoA + O-Acetyl-L-homoserine  (intracellular)

15. 2.5.1.49 (R02026)
   O-Acetyl-L-homoserine + Thiosulfate + Thioredoxin → L-Homocysteine + Sulfite + Oxidized thioredoxin + Acetate + 2 H+  (intracellular)

16. 2.6.1.1 (R02433)
   L-Cysteate + 2-Oxoglutarate + H+ ⇌ 3-Sulfopyruvate + L-Glutamate  (intracellular)

17. 4.4.1.1; 4.4.1.8 (R02408)
   L-Cystine + H2O → Pyruvate + NH3 + Thiocysteine + H+  (intracellular)